Automatic matches of the figure's words to Homo sapiens gene names (unchecked): TMEM129, VCPKMT, ACTR6, PPP1R11, XAF1, SVIP, UBXN10, UBXN2B, PPP1R7, UBXN6, SNTG2, VCPIP1, VCP, SYF2, ASPSCR1, SELENOS, UFD1, UBXN8, ZNF778, PLAA, UBXN7, HERPUD1, YOD1, ALKBH5, UBXN11, PHAX, XRCC6
Automatic matches of the figure's words to Mus musculus gene names (unchecked): Tmem129, Vcpkmt, Actr6, Ppp1r11, Xaf1, Svip, Ubxn10, Ubxn2b, Ppp1r7, Ubxn6, Sntg2, Vcpip1, Vcp, Syf2, Aspscr1, Selenos, Ufd1, Ubxn8, Plaa, Ubxn7, Herpud1, Yod1, Alkbh5, Ubxn11, Phax, Xrcc6

Caption: Protein−protein interaction network obtained using the Ingenuity Pathway tool showing the role of VCP as a hub node in cyan and all the correlated proteins in yellow symbols.
Paper: Valosin-Containing Protein (VCP)/p97: A Prognostic Biomarker and Therapeutic Target in Cancer . Susan Costantini, et al. Int J Mol Sci. 2021 Sep;22(18):10177. PMC8469696, F2
Pathway figure: Valosin-Containing Protein (VCP)/p97: A Prognostic Biomarker and Therapeutic Target in Cancer
